Organism: Salmonella enteritidis PT4 (strain P125109)

Sub-pathway: L-threonine from L-aspartate
Step 4 of 5: Homoserine kinase, gene thrB (SEN0002), UniProt B5R5H5, EC 2.7.1.39
  L-homoserine + ATP = O-phospho-L-homoserine + ADP + H(+) [RHEA:13985]
  Location: Cytoplasm
  Evidence for the pathway: by sequence model

Pathway: L-threonine biosynthesis (amino-acid biosynthesis) in Salmonella enteritidis PT4 (strain P125109).
